Relations of Homo sapiens 3,4-dihydroxyphenylacetaldehyde in Recon X, through Pathway Commons
These relations were computed from reaction records, so a cited paper may support only one of the underlying steps.

3,4-dihydroxyphenylacetaldehyde is produced from (3,4-dihydroxyphenyl)acetate [PMID 2071588, 11306106]; dopaminium(1+) [PMID 8920635, 9653080, 15035803]; norlaudanosoline [PMID 8891913, 10556560].
3,4-dihydroxyphenylacetaldehyde is used to produce (3,4-dihydroxyphenyl)acetate [PMID 2071588, 11306106]; norlaudanosoline [PMID 8891913, 10556560].
3,4-dihydroxyphenylacetaldehyde reacts with dopaminium(1+) [PMID 8891913, 10556560].